Isopentenyl diphosphate biosynthesis via DXP pathway in Prochlorococcus marinus (strain AS9601)

Class: Isoprenoid biosynthesis

Sub-pathway: isopentenyl diphosphate from 1-deoxy-D-xylulose 5-phosphate
Step 2 of 6: 2-C-methyl-D-erythritol 4-phosphate cytidylyltransferase, gene ispD (A9601_05101), UniProt A2BPT7, EC 2.7.7.60
  2-C-methyl-D-erythritol 4-phosphate + CTP + H(+) = 4-CDP-2-C-methyl-D-erythritol + diphosphate [RHEA:13429]
  Function: Catalyzes the formation of 4-diphosphocytidyl-2-C-methyl-D-erythritol from CTP and 2-C-methyl-D-erythritol 4-phosphate (MEP).
  Evidence for the pathway: by sequence model
Step 3 of 6: 4-diphosphocytidyl-2-C-methyl-D-erythritol kinase, gene ispE (A9601_09281), UniProt A2BR01, EC 2.7.1.148
  4-CDP-2-C-methyl-D-erythritol + ATP = 4-CDP-2-C-methyl-D-erythritol 2-phosphate + ADP + H(+) [RHEA:18437]
  Evidence for the pathway: by sequence model
Step 6 of 6: 4-hydroxy-3-methylbut-2-enyl diphosphate reductase, gene ispH (A9601_02861), UniProt A2BP63, EC 1.17.7.4
  isopentenyl diphosphate + 2 oxidized [2Fe-2S]-[ferredoxin] + H2O = (2E)-4-hydroxy-3-methylbut-2-enyl diphosphate + 2 reduced [2Fe-2S]-[ferredoxin] + 2 H(+) [RHEA:24488]
  dimethylallyl diphosphate + 2 oxidized [2Fe-2S]-[ferredoxin] + H2O = (2E)-4-hydroxy-3-methylbut-2-enyl diphosphate + 2 reduced [2Fe-2S]-[ferredoxin] + 2 H(+) [RHEA:24825]
  Cofactors: [4Fe-4S] cluster
  Evidence for the pathway: by sequence model
